Organism: Thermoanaerobacter pseudethanolicus (strain ATCC 33223 / 39E) (Clostridium thermohydrosulfuricum)

Sub-pathway: L-isoleucine from 2-oxobutanoate
Step 2 of 4: Ketol-acid reductoisomerase (NADP(+)), gene ilvC (Teth39_0014), UniProt B0KAH3, EC 1.1.1.86
  (2R)-2,3-dihydroxy-3-methylbutanoate + NADP(+) = (2S)-2-acetolactate + NADPH + H(+) [RHEA:22068]
  (2R,3R)-2,3-dihydroxy-3-methylpentanoate + NADP(+) = (S)-2-ethyl-2-hydroxy-3-oxobutanoate + NADPH + H(+) [RHEA:13493]
  Cofactors: Mg(2+)
  Function: Involved in the biosynthesis of branched-chain amino acids (BCAA). Catalyzes an alkyl-migration followed by a ketol-acid reduction of (S)-2-acetolactate (S2AL) to yield (R)-2,3-dihydroxy-isovalerate. In the isomerase reaction, S2AL is rearranged via a Mg-dependent methyl migration to produce 3-hydroxy-3-methyl-2-ketobutyrate (HMKB). In the reductase reaction, this 2-ketoacid undergoes a metal-dependent reduction by NADPH to yield (R)-2,3-dihydroxy-isovalerate.
  Evidence for the pathway: by sequence model

Pathway: L-isoleucine biosynthesis (amino-acid biosynthesis) in Thermoanaerobacter pseudethanolicus (strain ATCC 33223 / 39E) (Clostridium thermohydrosulfuricum).
